mylk3 (ZFIN:ZDB-GENE-030131-3497)
GO-CAM causal activity model. Organism: Danio rerio.

Annotated activities:
- mylk3 acts causally upstream of or within heart morphogenesis [mutant phenotype: PMID 17885681]
- mylk3 acts causally upstream of or within sarcomerogenesis [mutant phenotype: PMID 17885681]